Automatic matches of the figure's words to Homo sapiens gene names (unchecked): RGS1, OGT, FIS1, TES

Caption: Schematic representation of the sugar metabolism (green) and signaling (blue) pathways. Sugar sensing involves for example glucose sensors (HXK: Hexokinase, OGT: O-Glucose N-acetyl transferase); fructose sensors (i.e., FBP/FIS1, fructose-1,6-bisphosphatase), sucrose and hexose sensors (RGS1, regulator of G-protein signaling), and putative sucrose sensors (SUSY, SUcrose SYnthase, putative sucrose transporter AtSUT2/SUC3). Downstream of sugar perception are two energy sensors: AtKIN10/SnRK1 (sucrose-non-fermentation-related protein kinase1) and TOR-kinase (target of rapamycin kinase). CWI: cell wall invertase; G6P: glucose 6-phosphate; GS/GOGAT: glutamine synthetase/glutamate oxoglutarate aminotransferase; INV, invertase; OPPP: oxidative pentose phosphate pathway; STP: Sugar transport protein; SUT: sucrose transporter; TCA cycle: Tricarboxylic acid cycle; TFs: transcription factors; TPS: T6P synthase; TPP: trehalose 6P phosphatase; T6P, trehalose 6-phosphate; UDPGlc: Uridine diphosphate glucose; UDPGlc-NAC: UDP N-acetylglucosamine.
Paper: The Sugar-Signaling Hub: Overview of Regulators and Interaction with the Hormonal and Metabolic Network. Soulaiman Sakr, et al. Int J Mol Sci. 2018 Sep;19(9):2506. PMC6165531, F1
Pathway figure: The sugar metabolism (green) and signaling (blue) pathways
